Complex: KRAS-PPP1CC-SHOC2 complex
Species: Homo sapiens
Database: CORUM
Description: SHOC2 is as an essential scaffolding protein that engages both PP1C and RAS to dephosphorylate RAF N-terminal phosphoserine. MRAS(GCP) is the stronger binding partner in the SHOC2–PP1C–RAS complex among the isoforms tested. A fraction of particles in the SHOC2-PP1C-MRAS cryo-EM dataset adopted a 2:2:2 hexameric complex (a dimer of SHOC2-PP1C-MRAS heterotrimers)
Functions: Ras protein signal transduction; regulation of MAPK cascade
Disease: Analyses show that fitness defects caused by SHOC2 inactivation in cancer cell lines are directly associated with the oncogenic activity of H/K/NRAS and are independent of MRAS.
Cell line: in vitro
Purification: molecular sieving; surface plasmon resonance; 3D electron microscopy
Reference: PMID 35768504

Subunits (3):
- KRAS (KRas proto-oncogene, GTPase): GTPase KRas; 1 copies
- PPP1CC (protein phosphatase 1 catalytic subunit gamma): Serine/threonine-protein phosphatase PP1-gamma catalytic subunit; 1 copies
- SHOC2 (SHOC2 leucine rich repeat scaffold protein): Leucine-rich repeat protein SHOC-2; 1 copies
